Pentose phosphate pathway in Caulobacter sp. (strain K31)

Class: Carbohydrate degradation

Sub-pathway: D-ribose 5-phosphate from D-ribulose 5-phosphate (non-oxidative stage)
Step 1 of 1: Ribose-5-phosphate isomerase A, gene rpiA (Caul_3545), UniProt B0T734, EC 5.3.1.6
  aldehydo-D-ribose 5-phosphate = D-ribulose 5-phosphate [RHEA:14657]
  Function: Catalyzes the reversible conversion of ribose-5-phosphate to ribulose 5-phosphate.
  Evidence for the pathway: by sequence model

Sub-pathway: D-glyceraldehyde 3-phosphate and beta-D-fructose 6-phosphate from D-ribose 5-phosphate and D-xylulose 5-phosphate (non-oxidative stage)
Step 2 of 3: Transaldolase, gene tal (Caul_4909), UniProt B0T583, EC 2.2.1.2
  D-sedoheptulose 7-phosphate + D-glyceraldehyde 3-phosphate = D-erythrose 4-phosphate + beta-D-fructose 6-phosphate [RHEA:17053]
  Location: Cytoplasm
  Evidence for the pathway: by sequence model
